abietic acid
Homo sapiens, Comparative Toxicogenomics Database, MeSH C023710

Abietic acid results in increased expression of mRNA:
- ATF3, CXCL8, DNAJB4, GCLM (PMID 27965148)

Interactions in context:
- abietic acid inhibits the reaction [ABCB1 protein results in increased uptake of Digoxin] (PMID 16904803)

Effects on cell and tissue processes:
- abietic acid results in decreased transepithelial transport, in Caco-2 Cells (PMID 16904803)
- [abietic acid results in decreased transepithelial transport] which results in decreased transport of Digoxin, in Caco-2 Cells (PMID 16904803)
